Reaction: trimethylamine (MNXM1094294) + acetyl phosphate (MNXM280) + Ox-Thioredoxin (MNXM729080) + H2O (WATER) = 2 H(+) (MNXM1) + glycine betaine (MNXM289) + Red-Thioredoxin (MNXM741336) + phosphate (MNXM9)
Mass and charge balanced.
Compounds:
- trimethylamine (MNXM1094294; chebi:58389), C3H10N, charge 1, SMILES C[NH+](C)C
- acetyl phosphate (MNXM280; chebi:22191), C2H3O5P, charge -2, SMILES CC(=O)OP(=O)([O-])[O-]
- Ox-Thioredoxin (MNXM729080; seedM:cpd27735), C10H13N4O4S2*4, charge 1, SMILES [*][NH2+]C1CSSCC(C([*])=O)NC(=O)C([*])NC(=O)C([*])NC1=O
- H2O (WATER; mnx:WATER), H2O, charge 0, SMILES [H]O[H]
- H(+) (MNXM1; mnx:PROTON), H, charge 1, SMILES [H+]
- glycine betaine (MNXM289; chebi:17750), C5H11NO2, charge 0, SMILES C[N+](C)(C)CC(=O)[O-]
- Red-Thioredoxin (MNXM741336; seedM:cpd28060), C10H14N4O4S2*4, charge 0, SMILES [*][NH2+]C(C[S-])C(=O)NC([*])C(=O)NC([*])C(=O)NC(CS)C([*])=O
- phosphate (MNXM9; chebi:43474), HO4P, charge -2, SMILES [H]OP(=O)([O-])[O-]

The same reaction in each source database:
- ModelSEED: H2O + Acetylphosphate + (CH3)3N + Ox-Thioredoxin = Phosphate + H+ + BET + Red-Thioredoxin

Names: acetyl-phosphate trimethylamine:thioredoxin disulfide oxidoreductase (N,N,N-trimethylglycine-forming); 1.21.4.4-RXN.c; acetyl-phosphate trimethylamine:thioredoxin disulfide oxidoreductase (betaine-forming); betaine reductase
EC numbers: 1.21.4.4 (betaine reductase)
Source identifiers: ModelSEED rxn17220
MetaNetX MNXR173963
